Pathway figure: Integrated regulatory networks governing pubertal mammary gland development
Paper: Molecular Regulatory Mechanisms of Mammary Gland Development: A Review. Xiangnan Zhou, et al. Animals (Basel). 2025 Dec;15(23). PMC12691050, F3
Automatic matches of the figure's words to Homo sapiens gene names (unchecked): IGF2, IGF1, HEYL

Caption: Integrated regulatory networks governing pubertal mammary gland development. Schematic representation illustrating the multifaceted regulatory mechanisms orchestrating pubertal mammary morphogenesis. The diagram depicts the hierarchical organization of hormonal regulation, initiated by hypothalamic–pituitary–gonadal axis activation, which stimulates ovarian secretion of progesterone and estrogen. These hormones, in conjunction with pituitary-derived factors, promote terminal end bud (TEB) formation and ductal elongation. The central panel illustrates TEB architecture, showing the spatial organization of cap cells, body cells, mammary epithelial cells (MECs), and mammary stem cells within the proliferative structure. Progesterone and estrogen indirectly stimulate insulin-like growth factor 1 (IGF1) production, which synergistically regulates mammary development. The right panel depicts Notch signaling pathway activation in ovarian tissues, leading to IGF2 production and downstream activation of PI3K-AKT and MAPK signaling cascades. Paracrine signaling mechanisms are illustrated through stromal cell-mediated communication, whereby stromal cells respond to systemic hormones and secrete paracrine factors that promote vascular and lymphatic network development through VEGF-C and VEGF-D signaling. The lower panels highlight key gene expression programs and dynamic transcriptional regulation during pubertal development, including upregulation of serotonin receptor genes (5HTR1A, 5HTR1B) and Notch signaling components (Hey1, Hey2, Jagged1, Delta1). This integrative framework emphasizes the coordinated interaction between endocrine hormones, paracrine growth factors, and intracellular signaling cascades that collectively drive pubertal mammary gland morphogenesis
